MNXR204387: reaction in the MetaNetX namespace

Reaction: Cob(II)alamin (MNXM1582113) [side 1] = Cob(II)alamin (MNXM1582113) [side 2]
Mass and charge balanced. Transport between compartments.
Compounds:
- Cob(II)alamin (MNXM1582113; vmhM:cbl2), C62H88CoN13O14P, charge 0, SMILES [Co+2].[H]/N=C(\O)C[C@H]1[C@H]2N=C(C(C)=C3N=C(C=C4N=C(C(C)=C5N[C@]2(C)[C@@](C)(C/C(O)=N/[H])[C@@H]5CC/C([O-])=N\[H])[C@@](C)(C/C(O)=N\[H])[C@@H]4CC/C([O-])=N\[H])C(C)(C)[C@@H]3CC/C([O-])=N\[H])[C@]1(C)CCC(O)=NC[C@@H](C)OP(=O)(O)O[C@H]1[C@@H](O)[C@@H]([N+]2=CNC3=C2C=C(C)C(C)=C3)O[C@@H]1CO

The same reaction in each source database:
- VMH CBL2tex: Cob(II)alamin [extracellular] => Cob(II)alamin [periplasm]
- VMH CBL2tm: Cob(II)alamin [cytosol] => Cob(II)alamin [mitochondrion]
